MNXR136214: anteisopentadecanoyl-1-acylglycerol-3-phosphate O-acyltransferase

Reaction: fa4coa (MNXM5745) + 1-anteisopentadecanoyl-sn-glycerol 3-phosphate (MNXM9604) = 1,2-dianteisopentadecanoyl-sn-glycerol 3-phosphate (MNXM6574) + CoA (MNXM727276)
Not balanced or not checked.
EC numbers: 2.3.1.51 (1-acylglycerol-3-phosphate O-acyltransferase)

The same reaction in each source database:
- ModelSEED rxn10218 (anteisopentadecanoyl-1-acylglycerol-3-phosphate O-acyltransferase): fa4coa + 1-anteisopentadecanoyl-sn-glycerol 3-phosphate = CoA + H+ + 1,2-dianteisopentadecanoyl-sn-glycerol 3-phosphate
